# Creb3l1 (cAMP responsive element binding protein 3-like 1)

Organism: Mus musculus
Source: TRRUST v2
Content: regulatory links found by sentence-based text mining and checked by hand

Activated targets (1):
- Mmp3 (matrix metallopeptidase 3): PMID 25359725

Repressed targets (1):
- Slc1a4 (solute carrier family 1 (glutamate/neutral amino acid transporter), member 4): PMID 17617614

Targets, direction not stated (1):
- Gcm1 (glial cells missing homolog 1): PMID 22828627
